1-aminocyclopropane-1-carboxylate deaminase
EC 3.5.99.7
Class: Hydrolases > Acting on carbon-nitrogen bonds, other than peptide bonds > In other compounds
Systematic name: 1-aminocyclopropane-1-carboxylate aminohydrolase (isomerizing)
Also called: 1-aminocyclopropane-1-carboxylate endolyase (deaminating); ACC deaminase; 1-aminocyclopropane carboxylic acid deaminase

Reaction
1-aminocyclopropane-1-carboxylate + H2O = 2-oxobutanoate + NH3 (overall reaction)
(1a) 1-aminocyclopropane-1-carboxylate = 2-aminobut-2-enoate
(1b) 2-aminobut-2-enoate = 2-iminobutanoate (spontaneous)
(1c) 2-iminobutanoate + H2O = 2-oxobutanoate + NH3 (spontaneous)

Reactions in KEGG
1-Aminocyclopropane-1-carboxylate + H2O <=> 2-Oxobutanoate + Ammonia (R00997)

Substrates
1-aminocyclopropane-1-carboxylate; H2O; 2-aminobut-2-enoate; 2-iminobutanoate

Products
2-oxobutanoate; NH3; 2-aminobut-2-enoate; 2-iminobutanoate

Pathways
Cysteine and methionine metabolism (map00270)
Metabolic pathways (map01100)

Comment
A pyridoxal 5'-phosphate enzyme. The enzyme, found in certain soil bacteria and fungi, catalyses the ring opening of 1-aminocyclopropane-1-carboxylate, the immediate precursor to ethylene, an important plant hormone that regulates fruit ripening and other processes. The enzyme releases an unstable enamine product that tautomerizes to an imine form, which undergoes a hydrolytic deamination. The latter reaction, which can occur spontaneously, can also be catalysed by EC 3.5.99.10, 2-iminobutanoate/2-iminopropanoate deaminase. The enzyme has been used to make fruit ripening dependent on externally added ethylene, as it removes the substrate for endogenous ethylene formation.

Orthologs
1-aminocyclopropane-1-carboxylate deaminase (K01505)

History
EC 3.5.99.7 created 1981 as EC 4.1.99.4, transferred 2002 to EC 3.5.99.7, modified 2014

References
Honma M and Shimomura T. Metabolism of 1-aminocyclopropane-1-carboxylic acid. Agric Biol Chem 42:1825-1831 (1978)
Yao M et al. Crystal structure of 1-aminocyclopropane-1-carboxylate deaminase from Hansenula saturnus. J Biol Chem 275:34557-65 (2000) PMID:10938279
Thibodeaux CJ and Liu HW. Mechanistic studies of 1-aminocyclopropane-1-carboxylate deaminase: characterization of an unusual pyridoxal 5'-phosphate-dependent reaction. Biochemistry 50:1950-62 (2011) PMID:21244019
